XPA-ERCC1-ERCC4 complex
Homo sapiens, CORUM

Functions: nucleus; DNA repair; response to stress
Disease: ERCC4 is involved in Xeroderma pigmentosum group F.
Cell line: HeLacells
Purification: affinity chromatography technology
Reference: PMID 8197175

Subunits (3):
- ERCC1 (ERCC excision repair 1, endonuclease non-catalytic subunit): DNA excision repair protein ERCC-1
- ERCC4 (ERCC excision repair 4, endonuclease catalytic subunit): DNA repair endonuclease XPF
- XPA (XPA, DNA damage recognition and repair factor): DNA repair protein complementing XP-A cells
